Aculeacin A (cpd01225) in ModelSEED biochemistry

formula C51H82N8O17, charge 0, mass 1051.0; SMILES CCCCCCCCCCCCCCCC(=O)N[C@H]1C[C@@H](O)[C@@H](O)NC(=O)[C@@H]2[C@@H](O)[C@@H](C)CN2C(=O)[C@H]([C@H](O)CC(N)=O)NC(=O)[C@H]([C@H](O)[C@@H](O)c2ccc(O)cc2)NC(=O)[C@@H]2C[C@@H](O)CN2C(=O)[C@H]([C@@H](C)O)NC1=O; InChIKey FBCLKBXYZRAXNA-PDIPHZEPSA-N

Synonyms: Aculeacins

KEGG C01776; MetaCyc CPD-13365

Consumed in:
- H2O + Aculeacin A <=> Palmitate + Cyclo-Hexa-Peptides (rxn18166, EC 3.5.1.70)
- H2O + Aculeacin A <=> H+ + Palmitate + depalmitoyl-aculeacin A (rxn60083)